Organism: Homo sapiens

Regulation collected from pathway and interaction resources:
1. CDK7 (Cyclin-dependent kinase 7) acts on [this gene product] [HINT, HPRD, PhosphoPoint; PMID 15220921, 26496610, 29568061, 32707033, 35271311]
2. ATM (Serine-protein kinase ATM) acts on [this gene product] [SPIKE; PMID 17525332]
3. AR (Androgen receptor) regulates transcription of [this gene product] [HTRIdb; PMID 20610535]
4. FOXP3 (Forkhead box protein P3) regulates transcription of [this gene product] [HTRIdb; PMID 20554955]
5. Binding partners, no direction known: CCNH [HINT, Lit-BM-17; PMID 26496610, 33707221, 26340423]; ERCC3 [DIP, HINT, HPRD, IntAct; PMID 16669699, 19172752, 15220921, 26340423, 26496610, 27193682, 28902838, 30860024, 31110295, 31253769, 33166411, 33707221, 33795473, 33902107, 33958484, 33961781, 36201575, 37076618, 37148879, 38127763]; GTF2H2 [DIP, HINT, HPRD, IntAct; PMID 16669699, 19172752, 26496610, 33961781, 15220921]; GTF2H4 [HINT, HuRI, IntAct; PMID 19172752, 26340423, 26496610, 27193682, 28902838, 30860024, 31110295, 31253769, 33166411, 33707221, 33795473, 33902107, 33958484, 33961781, 36201575, 37076618, 37148879, 38127763, 32296183]

Intercellular roles and location: intracellular

Target: GTF2H5
Identifier: Q6ZYL4
Protein name: General transcription factor IIH subunit 5